Curated chemical-gene interactions, Comparative Toxicogenomics Database (part 3 of 5)
Organism: Rattus norvegicus

- [lead acetate results in increased abundance of the compound] which results in increased phosphorylation of RB1 protein (PMID 18353414)
- Wortmannin inhibits the reaction [[lead acetate results in increased abundance of the compound] which results in increased phosphorylation of RB1 protein] (PMID 18353414)
- [lead acetate results in increased abundance of the compound] which results in decreased expression of RBFOX3 protein (PMID 33978298)
- Resveratrol inhibits the reaction [[lead acetate results in increased abundance of the compound] which results in decreased expression of RBFOX3 protein] (PMID 33978298)
- [lead acetate results in increased abundance of the compound] which results in increased expression of REST protein (PMID 30742882)
- [lead acetate results in increased abundance of the compound] which results in increased expression of RYR3 protein (PMID 30905827)
- [Dietary Fats co-treated with the compound] results in decreased expression of SIRT1 protein (PMID 37244597)
- Dietary Fats promotes the reaction [the compound results in decreased expression of SIRT1 protein] (PMID 37244597)
- [lead acetate results in increased abundance of the compound] which results in decreased expression of SIRT1 mRNA (PMID 33978298)
- [lead acetate results in increased abundance of the compound] which results in decreased expression of SIRT1 protein (PMID 33978298)
- [lead acetate results in increased abundance of the compound] which results in increased expression of SIRT1 mRNA (PMID 39276841)
- the compound promotes the reaction [Palmitic Acid results in decreased expression of SIRT1 protein] (PMID 37244597)
- Palmitic Acid promotes the reaction [the compound results in decreased expression of SIRT1 protein] (PMID 37244597)
- Resveratrol inhibits the reaction [[lead acetate results in increased abundance of the compound] which results in decreased expression of SIRT1 mRNA] (PMID 33978298)
- Resveratrol inhibits the reaction [[lead acetate results in increased abundance of the compound] which results in decreased expression of SIRT1 protein] (PMID 33978298)
- SRT1720 inhibits the reaction [the compound promotes the reaction [Palmitic Acid results in decreased expression of SIRT1 protein]] (PMID 37244597)
- SRT1720 inhibits the reaction [Palmitic Acid promotes the reaction [the compound results in decreased expression of SIRT1 protein]] (PMID 37244597)
- [lead acetate results in increased abundance of the compound] which affects the expression of SLC11A2 protein (PMID 34350654)
- Plant Extracts inhibits the reaction [the compound results in decreased expression of SLC2A1 protein] (PMID 22129743)
- SLC31A1 mutant form inhibits the reaction [the compound results in decreased export of Copper] (PMID 24316150)
- [lead acetate results in increased abundance of the compound] which results in increased expression of SLC39A14 mRNA (PMID 39276841)
- [lead acetate results in increased abundance of the compound] which results in increased expression of SLC3A2 mRNA (PMID 39276841)
- [lead acetate results in increased abundance of the compound] which results in decreased expression of SLC40A1 mRNA (PMID 39276841)
- [lead acetate results in increased abundance of the compound] which results in decreased expression of SLC40A1 protein (PMID 36642386)
- [lead acetate results in increased abundance of the compound] which results in increased expression of SLC40A1 mRNA (PMID 36642386)
- [Arsenic co-treated with the compound] results in increased activity of SLC5A1 protein (PMID 22354675)
- Ascorbic Acid inhibits the reaction [[lead acetate results in increased abundance of the compound] which results in decreased expression of SLC6A1 protein] (PMID 31708536)
- [lead acetate results in increased abundance of the compound] which results in decreased expression of SLC6A1 protein (PMID 31708536)
- Deferoxamine inhibits the reaction [[lead acetate results in increased abundance of the compound] which results in decreased expression of SLC7A11 protein] (PMID 39276841)
- Deferoxamine inhibits the reaction [[lead acetate results in increased abundance of the compound] which results in increased expression of SLC7A11 mRNA] (PMID 39276841)
- ferrostatin-1 inhibits the reaction [[lead acetate results in increased abundance of the compound] which results in decreased expression of SLC7A11 protein] (PMID 39276841)
- ferrostatin-1 inhibits the reaction [[lead acetate results in increased abundance of the compound] which results in increased expression of SLC7A11 mRNA] (PMID 39276841)
- [lead acetate results in increased abundance of the compound] which results in decreased expression of SLC7A11 mRNA (PMID 36642386)
- [lead acetate results in increased abundance of the compound] which results in decreased expression of SLC7A11 protein (PMID 36642386, 39276841)
- [lead acetate results in increased abundance of the compound] which results in increased expression of SLC7A11 mRNA (PMID 39276841)
- Acetylcysteine inhibits the reaction [the compound results in increased expression of SNCA mRNA] (PMID 34816377)
- [lead acetate results in increased abundance of the compound] which results in decreased expression of SNX6 mRNA (PMID 30738087)
- [lead acetate results in increased abundance of the compound] which results in decreased expression of SNX6 protein (PMID 30738087)
- Acetylcysteine inhibits the reaction [the compound results in decreased expression of SOD1 mRNA] (PMID 34816377)
- Ascorbic Acid inhibits the reaction [the compound results in decreased expression of SOD1 protein] (PMID 22056337)
- [the compound co-treated with Hydrogen Peroxide] results in increased expression of SOD1 mRNA (PMID 23578882)
- Ascorbic Acid inhibits the reaction [the compound results in decreased expression of SOD2 protein] (PMID 22056337)
- Grape Seed Proanthocyanidins inhibits the reaction [the compound results in decreased expression of SQSTM1 protein] (PMID 29630945)
- [lead acetate results in increased abundance of the compound] which results in decreased expression of SQSTM1 mRNA (PMID 36652739)
- [lead acetate results in increased abundance of the compound] which results in decreased expression of SQSTM1 protein (PMID 36652739, 36840722)
- [lead acetate results in increased abundance of the compound] which results in increased expression of SQSTM1 mRNA (PMID 39276841)
- the compound results in increased phosphorylation of and results in increased expression of SRC protein (PMID 24431214)
- [lead acetate results in increased abundance of the compound] which results in increased expression of STEAP3 mRNA (PMID 39276841)
- [lead acetate results in increased abundance of the compound] which results in increased expression of STMN1 mRNA (PMID 36642386)
- Dietary Fats promotes the reaction [the compound results in decreased expression of SYN1 protein] (PMID 37244597)
- [the compound co-treated with Dietary Fats] results in decreased expression of SYN1 protein (PMID 37244597)
- the compound promotes the reaction [Dietary Fats results in decreased expression of SYN1 protein] (PMID 37244597)
- the compound promotes the reaction [Palmitic Acid results in decreased expression of SYN1 protein] (PMID 37244597)
- Palmitic Acid promotes the reaction [the compound results in decreased expression of SYN1 protein] (PMID 37244597)
- SRT1720 inhibits the reaction [the compound promotes the reaction [Palmitic Acid results in decreased expression of SYN1 protein]] (PMID 37244597)
- SRT1720 inhibits the reaction [Palmitic Acid promotes the reaction [the compound results in decreased expression of SYN1 protein]] (PMID 37244597)
- [lead acetate results in increased abundance of the compound] which results in decreased expression of SYNGAP1 protein (PMID 39947421)
- Deferoxamine inhibits the reaction [[lead acetate results in increased abundance of the compound] which results in increased expression of TFRC mRNA] (PMID 39276841)
- Deferoxamine inhibits the reaction [[lead acetate results in increased abundance of the compound] which results in increased expression of TFRC protein] (PMID 39276841)
- ferrostatin-1 inhibits the reaction [[lead acetate results in increased abundance of the compound] which results in increased expression of TFRC mRNA] (PMID 39276841)
- ferrostatin-1 inhibits the reaction [[lead acetate results in increased abundance of the compound] which results in increased expression of TFRC protein] (PMID 39276841)
- [lead acetate results in increased abundance of the compound] which results in increased expression of TFRC mRNA (PMID 36642386, 39276841)
- [lead acetate results in increased abundance of the compound] which results in increased expression of TFRC protein (PMID 36642386, 39276841)
- [malaoxon co-treated with the compound] results in decreased expression of TJP1 protein (PMID 20970449)
- [Malathion co-treated with the compound] results in decreased expression of TJP1 protein (PMID 20970449)
- [malaoxon co-treated with the compound] results in decreased expression of TJP2 protein (PMID 20970449)
- [Malathion co-treated with the compound] results in decreased expression of TJP2 protein (PMID 20970449)
- [Aluminum co-treated with the compound co-treated with Mercury co-treated with Manganese] results in increased expression of TNF protein (PMID 37415728)
- Grape Seed Proanthocyanidins inhibits the reaction [the compound results in increased expression of TNF protein] (PMID 29630945)
- [the compound co-treated with Cadmium co-treated with Mercury co-treated with Arsenic] results in increased expression of TNF protein (PMID 37676925)
- [the compound co-treated with Dietary Fats] results in increased expression of TNF mRNA (PMID 37244597)
- [the compound co-treated with Lipopolysaccharides] results in increased expression of TNF (PMID 15803060)
- the compound promotes the reaction [Lipopolysaccharides results in increased expression of TNF] (PMID 16044092)
- N-((3-(aminomethyl)phenyl)methyl)ethanimidamide inhibits the reaction [[the compound co-treated with Lipopolysaccharides] results in increased expression of TNF] (PMID 15803060)
- Plant Extracts inhibits the reaction [the compound results in increased expression of TNF protein] (PMID 22129743)
- [Selenium co-treated with Zinc] inhibits the reaction [[the compound co-treated with Cadmium co-treated with Mercury co-treated with Arsenic] results in increased expression of TNF protein] (PMID 37676925)
- Selenium inhibits the reaction [[the compound co-treated with Cadmium co-treated with Mercury co-treated with Arsenic] results in increased expression of TNF protein] (PMID 37676925)
- Zinc inhibits the reaction [[the compound co-treated with Cadmium co-treated with Mercury co-treated with Arsenic] results in increased expression of TNF protein] (PMID 37676925)
- Grape Seed Proanthocyanidins inhibits the reaction [the compound results in increased expression of TP53 protein] (PMID 29630945)
- [lead acetate results in increased abundance of the compound] which results in increased expression of TP53 mRNA (PMID 39276841)
- [lead acetate results in increased abundance of the compound] which affects the expression of TRPV5 protein (PMID 34350654)
- [lead acetate results in increased abundance of the compound] which results in increased expression of TSG101 protein (PMID 36840722)
- [Cadmium co-treated with the compound co-treated with Arsenic co-treated with Mercury co-treated with Chromium co-treated with Nickel] affects the expression of TSHB protein (PMID 38797200)
- [lead acetate results in increased abundance of the compound] which results in decreased expression of VAMP2 mRNA (PMID 35367965)
- [lead acetate results in increased abundance of the compound] which results in decreased expression of VAMP2 protein (PMID 35367965)
- asarone inhibits the reaction [[lead acetate results in increased abundance of the compound] which results in decreased expression of WNT7A mRNA] (PMID 27936013)
- asarone inhibits the reaction [[lead acetate results in increased abundance of the compound] which results in decreased expression of WNT7A protein] (PMID 27936013)
- [lead acetate results in increased abundance of the compound] which results in decreased expression of WNT7A mRNA (PMID 27936013)
- [lead acetate results in increased abundance of the compound] which results in decreased expression of WNT7A protein (PMID 27936013)
- [lead acetate results in increased abundance of the compound] which results in decreased expression of XBP1 mRNA (PMID 36642386)
- [lead acetate results in increased abundance of the compound] which results in decreased expression of XIAP mRNA (PMID 32344020)
- [lead acetate results in increased abundance of the compound] which results in decreased expression of XIAP protein (PMID 32344020)
- [lead acetate results in increased abundance of the compound] which results in increased expression of ZEB1 mRNA (PMID 39276841)

Effects on cell and tissue processes:
- [lead acetate results in increased abundance of the compound] which results in increased acid phosphatase activity, in Brain (PMID 35307918)
- [lead acetate results in increased abundance of the compound] which results in increased alkaline phosphatase activity, in Brain (PMID 35307918)
- the compound results in increased alkaline phosphatase activity, in Intestines, Microvilli (PMID 16092086)
- Ascorbic Acid inhibits the reaction [[lead acetate results in increased abundance of the compound] which results in increased apoptotic chromosome condensation], in Cerebellum, Purkinje Cells (PMID 31708536)
- [lead acetate results in increased abundance of the compound] which results in decreased apoptotic chromosome condensation, in Hippocampus, Neurons (PMID 30905827)
- [lead acetate results in increased abundance of the compound] which results in increased apoptotic chromosome condensation, in Cerebellum, Purkinje Cells (PMID 31708536)
- Carbenoxolone promotes the reaction [[lead acetate results in increased abundance of the compound] which results in increased apoptotic process], in Myocytes, Cardiac, Cell Line (PMID 33242459)
- Grape Seed Proanthocyanidins inhibits the reaction [the compound results in increased apoptotic process], in Lung, Alveolar Epithelial Cells (PMID 29630945)
- [lead acetate results in increased abundance of the compound] which results in increased apoptotic process, in Hippocampus, Neurons (PMID 30905827)
- [lead acetate results in increased abundance of the compound] which results in increased apoptotic process, in Myocytes, Cardiac, Cell Line (PMID 33242459)
- [the compound co-treated with Quinolinic Acid] results in increased apoptotic process, in Embryo, Mammalian, Hippocampus, Cells, Cultured (PMID 30950269)
- [the compound results in increased abundance of Reactive Oxygen Species] which results in increased apoptotic process, in Hippocampus, Neurons (PMID 15336320)
- the compound results in increased apoptotic process, in Hippocampus, Neurons (PMID 15336320)
- the compound results in increased apoptotic process, in Lung, Alveolar Epithelial Cells (PMID 29630945)
- the compound results in increased apoptotic process, in Embryo, Mammalian, Hippocampus, Cells, Cultured (PMID 30950269)
- Memantine inhibits the reaction [[the compound co-treated with Quinolinic Acid] results in increased apoptotic process], in Embryo, Mammalian, Hippocampus, Cells, Cultured (PMID 30950269)
- Memantine inhibits the reaction [the compound results in increased apoptotic process], in Embryo, Mammalian, Hippocampus, Cells, Cultured (PMID 30950269)
- Succimer inhibits the reaction [the compound results in increased apoptotic process], in Hippocampus, Neurons (PMID 15336320)
- [Arsenic co-treated with Cadmium co-treated with the compound] results in decreased astrocyte development, in Cerebellum, Astrocytes (PMID 20829427)
- [Arsenic co-treated with Cadmium co-treated with the compound] results in decreased astrocyte development, in Cerebral Cortex, Astrocytes (PMID 20829427)
- Ascorbic Acid inhibits the reaction [[[lead acetate results in increased abundance of the compound] which affects ATP biosynthetic process] which results in decreased abundance of Adenosine Triphosphate], in Cerebellum, Synaptosomes (PMID 32407874)
- [lead acetate results in increased abundance of the compound] which affects ATP biosynthetic process, in Cerebellum, Synaptosomes (PMID 32407874)
- [[lead acetate results in increased abundance of the compound] which affects ATP biosynthetic process] which results in decreased abundance of Adenosine Triphosphate, in Cerebellum, Synaptosomes (PMID 32407874)
- [lead acetate results in increased abundance of the compound] which results in decreased ATP-dependent activity, in Brain (PMID 35307918)
- [[lead acetate results in increased abundance of the compound] which affects autophagosome organization] which results in increased autophagosome, in Kidney (PMID 36840722)
- [lead acetate results in increased abundance of the compound] which affects autophagosome organization, in Kidney (PMID 36840722)
- [Zinc co-treated with Copper co-treated with Manganese co-treated with Potassium Dichromate co-treated with Nickel co-treated with Cadmium co-treated with the compound co-treated with Mercury] affects bile acid metabolic process, in Liver (PMID 30090589)
- [[Zinc co-treated with Copper co-treated with Manganese co-treated with Potassium Dichromate co-treated with Nickel co-treated with Cadmium co-treated with the compound co-treated with Mercury] affects bile acid metabolic process] which results in increased abundance of Bile Acids and Salts, in Liver (PMID 30090589)
- [Arsenic co-treated with Cadmium co-treated with the compound] results in decreased brain development, in Brain (PMID 20829427)
- the compound inhibits the reaction [Cyclic ADP-Ribose results in increased cADPR-sensitive calcium-release channel activity], in Hippocampus (PMID 29170096)
- the compound inhibits the reaction [[Cyclic ADP-Ribose results in increased cADPR-sensitive calcium-release channel activity] which results in increased regulation of cytosolic calcium ion concentration], in Hippocampus (PMID 29170096)
- [lead acetate results in increased abundance of the compound] which affects calcium ion homeostasis, in Hippocampus, Neurons (PMID 30905827)
- ferrostatin-1 inhibits the reaction [[[lead acetate results in increased abundance of the compound] which results in decreased cell-cell junction organization] which results in increased transport across blood-cerebrospinal fluid barrier], in Choroid Plexus, Epithelial Cells, Cell Line, Transformed (PMID 36642386)
- [lead acetate results in increased abundance of the compound] which results in decreased cell-cell junction organization, in Choroid Plexus, Epithelial Cells, Cell Line, Transformed (PMID 36642386)
- [[lead acetate results in increased abundance of the compound] which results in decreased cell-cell junction organization] which results in increased transport across blood-cerebrospinal fluid barrier, in Choroid Plexus, Epithelial Cells, Cell Line, Transformed (PMID 36642386)
- Ascorbic Acid inhibits the reaction [[lead acetate results in increased abundance of the compound] which results in increased cell death], in Cerebellum, Purkinje Cells (PMID 31708536)
- Ascorbic Acid inhibits the reaction [[[lead acetate results in increased abundance of the compound] which results in increased cell death] which results in decreased expression of CALB2 protein], in Cerebellum, Purkinje Cells (PMID 31708536)
- Ascorbic Acid inhibits the reaction [[[lead acetate results in increased abundance of the compound] which results in increased cell death] which results in decreased expression of PVALB protein], in Cerebellum, Purkinje Cells (PMID 31708536)
- Ascorbic Acid inhibits the reaction [[[lead acetate results in increased abundance of the compound] which results in increased cell death] which results in decreased expression of SLC6A1 protein], in Cerebellum, Purkinje Cells (PMID 31708536)
- BDNF protein inhibits the reaction [the compound results in increased cell death], in Neurons, Cells, Cultured (PMID 23719929)
- Hydrogen Peroxide promotes the reaction [the compound affects cell death], in Liver, Cell Line, Tumor (PMID 23578882)
- [lead acetate results in increased abundance of the compound] which results in increased cell death, in Cerebellum, Purkinje Cells (PMID 31708536)
- [[lead acetate results in increased abundance of the compound] which results in increased cell death] which results in decreased expression of CALB2 protein, in Cerebellum, Purkinje Cells (PMID 31708536)
- [[lead acetate results in increased abundance of the compound] which results in increased cell death] which results in decreased expression of PVALB protein, in Cerebellum, Purkinje Cells (PMID 31708536)
- [[lead acetate results in increased abundance of the compound] which results in increased cell death] which results in decreased expression of SLC6A1 protein, in Cerebellum, Purkinje Cells (PMID 31708536)
- the compound affects cell death, in Liver, Cell Line, Tumor (PMID 23578882)
- the compound results in increased cell death, in Neurons, Cells, Cultured (PMID 23719929)
- [the compound co-treated with Quinolinic Acid] results in decreased cell growth, in Embryo, Mammalian, Hippocampus, Cells, Cultured (PMID 30950269)
- the compound results in decreased cell growth, in Embryo, Mammalian, Hippocampus, Cells, Cultured (PMID 30950269)
- Memantine inhibits the reaction [[the compound co-treated with Quinolinic Acid] results in decreased cell growth], in Embryo, Mammalian, Hippocampus, Cells, Cultured (PMID 30950269)
- Memantine inhibits the reaction [the compound results in decreased cell growth], in Embryo, Mammalian, Hippocampus, Cells, Cultured (PMID 30950269)
- Acetylcysteine inhibits the reaction [the compound results in increased cell population proliferation], in Astrocytes (PMID 34816377)
- the compound results in increased cell population proliferation, in Astrocytes (PMID 34816377)
- Deferoxamine inhibits the reaction [[[lead acetate results in increased abundance of the compound] which affects cellular iron ion homeostasis] which results in increased abundance of Iron], in Cochlea, Spiral Ganglion, Neurons, Cells, Cultured (PMID 39276841)
- ferrostatin-1 inhibits the reaction [[[lead acetate results in increased abundance of the compound] which affects cellular iron ion homeostasis] which results in increased abundance of Iron], in Cochlea, Spiral Ganglion, Neurons, Cells, Cultured (PMID 39276841)
- [lead acetate results in increased abundance of the compound] which affects cellular iron ion homeostasis, in Cochlea, Spiral Ganglion, Neurons, Cells, Cultured (PMID 39276841)
- [[lead acetate results in increased abundance of the compound] which affects cellular iron ion homeostasis] which results in increased abundance of Iron, in Cochlea, Spiral Ganglion, Neurons, Cells, Cultured (PMID 39276841)
- benzyloxycarbonylvalyl-alanyl-aspartyl fluoromethyl ketone inhibits the reaction [[lead acetate results in increased abundance of the compound] which results in decreased cellular metabolic process], in Choroid Plexus, Epithelial Cells, Cell Line, Transformed (PMID 36642386)
- Deferoxamine inhibits the reaction [[lead acetate results in increased abundance of the compound] which results in decreased cellular metabolic process], in Cochlea, Spiral Ganglion, Neurons, Cells, Cultured (PMID 39276841)
- ferrostatin-1 inhibits the reaction [[lead acetate results in increased abundance of the compound] which results in decreased cellular metabolic process], in Choroid Plexus, Epithelial Cells, Cell Line, Transformed (PMID 36642386)
- ferrostatin-1 inhibits the reaction [[lead acetate results in increased abundance of the compound] which results in decreased cellular metabolic process], in Cochlea, Spiral Ganglion, Neurons, Cells, Cultured (PMID 39276841)
- [lead acetate results in increased abundance of the compound] which results in decreased cellular metabolic process, in Cerebral Cortex, Microglia, Cells, Cultured (PMID 30476502)
- [lead acetate results in increased abundance of the compound] which results in decreased cellular metabolic process, in Cerebral Cortex, Astrocytes, Cells, Cultured (PMID 30476502)
- [lead acetate results in increased abundance of the compound] which results in decreased cellular metabolic process, in PC12 Cells (PMID 32344020, 39947421)
- [lead acetate results in increased abundance of the compound] which results in decreased cellular metabolic process, in Myocytes, Cardiac, Cell Line (PMID 36925031)
- [lead acetate results in increased abundance of the compound] which results in decreased cellular metabolic process, in Choroid Plexus, Epithelial Cells, Cell Line, Transformed (PMID 36642386)
- [lead acetate results in increased abundance of the compound] which results in decreased cellular metabolic process, in Cochlea, Spiral Ganglion, Neurons, Cells, Cultured (PMID 39276841)
- the compound results in decreased cellular metabolic process, in Astrocytes, Cells, Cultured (PMID 20020935)
- MIR106B mRNA affects the reaction [[lead acetate results in increased abundance of the compound] which results in decreased cellular metabolic process], in PC12 Cells (PMID 32344020)
- necrostatin-1 inhibits the reaction [[lead acetate results in increased abundance of the compound] which results in decreased cellular metabolic process], in Choroid Plexus, Epithelial Cells, Cell Line, Transformed (PMID 36642386)
- NFE2L2 protein affects the reaction [[lead acetate results in increased abundance of the compound] which results in decreased cellular metabolic process], in Cerebral Cortex, Microglia, Cells, Cultured (PMID 30476502)
- Ro 31-8220 promotes the reaction [[lead acetate results in increased abundance of the compound] which results in decreased cellular metabolic process], in Myocytes, Cardiac, Cell Line (PMID 36925031)
- Tetradecanoylphorbol Acetate inhibits the reaction [[lead acetate results in increased abundance of the compound] which results in decreased cellular metabolic process], in Myocytes, Cardiac, Cell Line (PMID 36925031)
- XIAP protein affects the reaction [MIR106B mRNA affects the reaction [[lead acetate results in increased abundance of the compound] which results in decreased cellular metabolic process]], in PC12 Cells (PMID 32344020)
- the compound results in increased cellular response to calcium ion, in Brain, Endoplasmic Reticulum (PMID 29170096)
- [lead acetate results in increased abundance of the compound] which affects chemical synaptic transmission, in Hippocampus, Neurons, Cells, Cultured (PMID 31785328)
- [lead acetate results in increased abundance of the compound] which results in decreased chromatin organization, in Hippocampus, Neurons (PMID 30905827)
- [Arsenic co-treated with Cadmium co-treated with the compound] results in decreased cognition, in Brain (PMID 25288670)
- the compound results in increased collagen fibril organization, in Thyroid Gland (PMID 33223335)
- Ascorbic Acid inhibits the reaction [[lead acetate results in increased abundance of the compound] which results in decreased dendrite development], in Cerebellum, Purkinje Cells (PMID 31708536)
- [lead acetate results in increased abundance of the compound] which results in decreased dendrite development, in Cerebellum, Purkinje Cells (PMID 31708536)
- [[lead acetate results in increased abundance of the compound] which affects dendritic spine development] which results in decreased dendritic spine, in CA1 Region, Hippocampal (PMID 39947421)
- [[lead acetate results in increased abundance of the compound] which affects dendritic spine development] which results in decreased dendritic spine, in CA3 Region, Hippocampal (PMID 39947421)

Compound: Lead (MeSH D007854)
